MUC1-C Oncoprotein as a Target in Breast Cancer; Activation of Signaling Pathways and Therapeutic Approaches
MUC1-C Oncoprotein as a Target in Breast Cancer; Activation of Signaling Pathways and Therapeutic Approaches. Donald W. Kufe. Oncogene. ;32(9):1073-1081. PMC3621754, F3

A. The MUC1-C subunit forms complexes with EGFR at the cell membrane that are mediated extracellularly by galectin-3 bridges (). The MUC1-C cytoplasmic domain is phosphorylated by EGFR and other RTKs. In turn, the MUC1-C cytoplasmic domain functions as an adaptor for binding of the PI3K SH2 domains and activation of the PI3K→AKT pathway (; ). B. The 72 aa MUC1-C cytoplasmic domain is phosphorylated by diverse RTKs and non-receptor tyrosine kinases, providing binding sites for SH2 domains in effectors that, in addition to PI3K (; ), include SRC (), and GRB2 ().

Possible Homo sapiens genes, matched automatically to the figure's text: EGFR, MTOR, FGFR3, SRC, GRB2
